Organism: Homo sapiens

Receptors in cell-cell communication lists:
- IGSF11 (Immunoglobulin superfamily member 11): listed by Cellinker (via LIANA), NicheNet v2
- [this ligand] (Protocadherin beta-3): listed by CellChatDB v2, ConnectomeDB2025; PCDH signalling; cell-cell contact; inferred from the human pair; PMID 35253643, 32694982, 25171406
- NTRK1 (High affinity nerve growth factor receptor): listed by NicheNet v1; predicted

Ligand: PCDHB3
Protein name: Protocadherin beta-3